MNXR108823: thiomorpholine-3-carboxylate:NADP+ 5,6-oxidoreductase

Reaction: 2 H(+) (MNXM1) + 3,4-dehydrothiomorpholine-3-carboxylate (MNXM2480) + NADPH (MNXM738702) = (3R)-1,4-thiomorpholine-3-carboxylate (MNXM2566) + NADP(+) (MNXM5)
Mass and charge balanced.
EC numbers: 1.5.1.25 (thiomorpholine-carboxylate dehydrogenase)

The same reaction in each source database:
- KEGG R04340 (thiomorpholine-3-carboxylate:NADP+ 5,6-oxidoreductase): Thiomorpholine 3-carboxylate + NADP+ <=> 3,4-Dehydrothiomorpholine-3-carboxylate + NADPH + H+
- Rhea 12500: (3R)-1,4-thiomorpholine-3-carboxylate + NADP(+) = 3,4-dehydrothiomorpholine-3-carboxylate + NADPH + 2 H(+)
- ModelSEED rxn03015 (thiomorpholine-3-carboxylate:NADP+ 5,6-oxidoreductase; R04340; ketimine reductase; ketimine-reducing enzyme; thiomorpholine-3-carboxylate:NAD(P)+ 5,6-oxidoreductase; thiomorpholine-carboxylate dehydrogenase): NADP + Thiomorpholine 3-carboxylate = NADPH + 2 H+ + 3,4-Dehydrothiomorpholine-3-carboxylate
